Ortholog: L-arginine dehydrogenase
KEGG ortholog K19744
Symbol: dauB
EC: 1.4.1.25

Reactions catalysed
* 5-Guanidino-2-oxopentanoate + NADH + H+ + Ammonia <=> L-Arginine + NAD+ + H2O (R11031)
* 5-Guanidino-2-oxopentanoate + NADPH + H+ + Ammonia <=> L-Arginine + NADP+ + H2O (R11032)

Pathways
* D-Amino acid metabolism (map00470)
* Metabolic pathways (map01100)

Modules
* D-Arginine racemization, D-arginine => L-arginine (M00947)

Functional classification
* Enzymes > 1. Oxidoreductases > 1.4  Acting on the CH-NH2 group of donors > 1.4.1  With NAD+ or NADP+ as acceptor > 1.4.1.25  L-arginine dehydrogenase

Genes in model organisms
* Pseudomonas aeruginosa PAO1: dauB

Cross-references
* COG: COG2423

References
* Li C and Lu CD. Arginine racemization by coupled catabolic and anabolic dehydrogenases. Proc Natl Acad Sci U S A 106:906-11 (2009) doi:10.1073/pnas.0808269106
